Drug: Nateglinide (JP18/USP/INN)
KEGG drug D01111
Also called: Starsis (TN)

[Properties]
Formula: C19H27NO3
Exact mass: 317.1991
Mol weight: 317.42

[Efficacy]
Antidiabetic, Hypoglycemic, Sulfonylurea receptor agonist

[Diseases]
Type 2 diabetes mellitus

[Targets]
ABCC8(SUR1)/KCNJ11(KIR6.2)

[Pathways of the targets]
ABC transporters (hsa02010)
Insulin secretion (hsa04911)
Type II diabetes mellitus (hsa04930)

[Metabolism]
Enzyme: CYP2C9

[Class]
Antidiabetic agent
DG01508  Sulfonylurea receptor agonist
DG01735  Glinide
DG02044  Hypoglycemic agent
DG01735  Glinide
Metabolizing enzyme substrate
DG01642  CYP2C9 substrate

[Classification]
Anatomical Therapeutic Chemical (ATC) classification > A ALIMENTARY TRACT AND METABOLISM > A10 DRUGS USED IN DIABETES > A10B BLOOD GLUCOSE LOWERING DRUGS, EXCL. INSULINS > A10BX Other blood glucose lowering drugs, excl. insulins > A10BX03 Nateglinide
USP drug classification > Blood Glucose Regulators > Antidiabetic Agents > Glucose Control Agents, Other > Nateglinide
Therapeutic category of drugs in Japan > 3  Agents affecting metabolism > 39  Other agents affecting metabolism > 396  Antidiabetic agents > 3969  Others
Drug groups > Antidiabetic agent > DG01508  Sulfonylurea receptor agonist > DG01735  Glinide
Drug groups > Antidiabetic agent > DG02044  Hypoglycemic agent > DG01735  Glinide
Drug groups > Metabolizing enzyme substrate > DG01642  CYP2C9 substrate
Drug classes > Antidiabetic agent > DG01735  Glinide
Drug classes > Antidiabetic agent > DG02044  Hypoglycemic agent
Target-based classification of drugs > Transporters > ABC transporters > ABCC subfamily > ABCC8(SUR1)/KCNJ11(KIR6.2)
Drugs listed in the Japanese Pharmacopoeia > Chemicals
New drug approvals in the USA [br08319.html] > New molecular entities and new therapeutic biological products
New drug approvals in Europe [br08329.html] > European public assessment reports (EPAR) authorised medicine
New drug approvals in the USA, Europe and Japan [br08328.html] > Approval dates by FDA, EMA and PMDA
Drug metabolizing enzymes and transporters [br08309.html] > Drug metabolizing enzymes
Pharmacogenomic biomarkers [br08341.html] > Polymorphisms and mutations affecting drug response

[Comment]
Glinide derivative
Treatment of Type II diabetes mellitus
Same as: C12508
Therapeutic category: 3969
ATC code: A10BX03
Product: D01111<JP/US>

[Cross-references]
CAS: 105816-04-4
PubChem: 7848174
LigandBox: D01111
NIKKAJI: J259.863I J263.263B
